Pathway figure: Chlorophyll synthesis and degradation of tomato leaves in WT and slprr1 lines under SD or LD conditions
Paper: A telomere-to-telomere gapless genome reveals SlPRR1 control of circadian rhythm and photoperiodic flowering in tomato. Hui Liu, et al. Gigascience. 2025;14(NA). PMC12218202, F6
Automatic matches of the figure's words to Homo sapiens gene names (unchecked): ALAD, UROS, UROD, CPO, MGMT, POR, CHIA

Caption: Chlorophyll synthesis and degradation of tomato leaves in WT and slprr1 lines under SD or LD conditions. (A) The potential simplified chlorophyll synthesis pathway in tomato leaves is depicted. (B) The potential simplified chlorophyll degradation pathway in tomato leaves is depicted
